Relations of Homo sapiens EXOC6 in Comparative Toxicogenomics Database, through Pathway Commons
Gene-to-gene relations here were derived automatically, often by joining two papers through a shared chemical. They need not mean that one gene acts on the other.

EXOC6 has its expression controlled by NOG [PMID 27188386]; TGFB1 [PMID 30165855].
EXOC6 is affected by (-)-epigallocatechin 3-gallate [PMID 22079256]; 17beta-estradiol [PMID 30165855]; Arsenic [PMID 25304211]; Lactic Acid [PMID 30851411]; Manganese [PMID 17175027]; Resveratrol [PMID 23557933]; aflatoxin B1 [PMID 22100608, 27153756]; aristolochic acid A [PMID 33212167]; benzo[a]pyrene [PMID 20064835, 20106945, 21632981]; benzo[a]pyrene diol epoxide I [PMID 19150397]; bisphenol A [PMID 28505145, 31601247]; cisplatin [PMID 19561079]; cobalt dichloride [PMID 19320972]; copper(II) sulfate [PMID 19549813]; dicrotophos [PMID 28302478]; dorsomorphin [PMID 27188386]; doxorubicin [PMID 29803840]; formaldehyde [PMID 23649840]; lead(0) [PMID 28903495]; manganese(II) chloride [PMID 17175027]; melphalan [PMID 22363485]; methylmercury chloride [PMID 28001369]; nickel sulfate [PMID 16780908]; potassium chromate [PMID 22079256]; quercetin [PMID 21632981].
EXOC6 is affected by silicon dioxide [PMID 25895662]; sodium arsenite [PMID 30528433]; temozolomide [PMID 31758290]; testosterone [PMID 33359661]; thimerosal [PMID 27188386]; trichostatin A [PMID 24935251, 26272509, 27188386].